Reaction: ATP + Coenzyme A + 4-Bromobenzoate <-> Diphosphate + AMP + 4-Bromobenzoyl-CoA (SABIO-RK)

Pseudomonas sp.: 4-chlorobenzoate---CoA ligase (EC 6.2.1.33).
  - ATP + Coenzyme A + 4-Bromobenzoate => Diphosphate + 4-Bromobenzoyl-CoA + AMP; rate law Michaelis-Menten; recombinant; pH 7.5, 25 °C; kcat/Km(4-Bromobenzoate) 1.7e+06 M^-1 s^-1, concentration(Mg2+) 0.007 M, kcat 25.6 ± 0.8 s^-1, concentration(4-Bromobenzoate) 1e-05 to 0.0001 M, Km(4-Bromobenzoate) 1.5e-05 ± 1e-06 M, concentration(ATP) 0.005 M, concentration(unknown compound) 0 to 8.334e-06 katal l^-1, concentration(Coenzyme A) 0.0008 M